UV (Ultra violet wave)
Signalling relations curated in SPIKE. Organism: Homo sapiens.
One of the main causes of DNA damgae in living cells

- Downstream: UV activates (+) PAF [Walterscheid 2002, PMID 11805144]
- Downstream: UV activates (+) SSB [Folkard 2002, PMID 12194268]
- Downstream: UV activates (+) ROS/RNS [He 2002, PMID 11897511] [Bossi 2008, PMID 18523985]
- Downstream: UV activates (+) 6-4PPs [Otoshi 2000, PMID 10749146]
- Downstream: UV activates (+) PD [Zhang 2009, PMID 19234540]
- Interacts with: SSB [PMID 3186939]